Nebramycin factor 5' (cpd19360) in ModelSEED biochemistry

formula C19H43N6O10, charge 5, mass 510.0; SMILES NC(=O)OC[C@H]1O[C@H](O[C@@H]2[C@@H](O)[C@H](O[C@H]3O[C@H](C[NH3+])[C@@H](O)C[C@H]3[NH3+])[C@@H]([NH3+])C[C@H]2[NH3+])[C@H](O)[C@@H]([NH3+])[C@@H]1O; InChIKey YPPFEJHOHNPKLT-PBSUHMDJSA-S

Synonyms: (1S,2S,3R,4S,6R)-4,6-diazaniumyl-3-[(2,6-diazaniumyl-2,3,6-trideoxy-alpha-D-ribo-hexopyranosyl)oxy]-2-hydroxycyclohexyl 3-azaniumyl-6-O-carbamoyl-3-deoxy-alpha-D-glucopyranoside; 6''-O-carbamoyltobramycin; 6''-O-carbamoyltobramycin(5+); carbamoyl tobramycin; nebramycin 5'; nebramycin V'

KEGG C18001; MetaCyc CPD-14158; ChEBI 73679

Formed in:
- H2O [inside] + ATP [inside] + Nebramycin factor 5' [inside] => ADP [inside] + Phosphate [inside] + H+ [inside] + Nebramycin factor 5' [outside] (rxn18801, EC 3.6.3.44)
- Carbamoylphosphate + Tobramycin => Phosphate + Nebramycin factor 5' (rxn23437, EC 2.1.3.-)
- Tobramycin + O-Carbamoyladenylate => AMP + H+ + Nebramycin factor 5' (rxn40314)
- H2O + ATP + Carbamoylphosphate + Tobramycin => Phosphate + PPi + AMP + H+ + Nebramycin factor 5' (rxn45032)